Peroxisomal regulation of energy homeostasis: Effect on obesity and related metabolic disorders
Peroxisomal regulation of energy homeostasis: Effect on obesity and related metabolic disorders. Brian Kleiboeker, et al. Mol Metab. 2022 Nov;65:101577. PMC9442330, F2

Peroxisomal lipid synthetic pathway. Glyceraldehyde 3-phosphate, a glycolysis intermediate, can be converted to dihydroxyacetone phosphate (DHAP) by triose phosphate isomerase (TPI). Glycerol-3-phosphate dehydrogenase (GPDH) catalyzes the conversion of DHAP to glycerol 3-phosphate (G3P), though both DHAP and G3P are believed to be transported to the peroxisomal matrix by peroxisomal membrane protein 2 (PXMP2). In peroxisomes GPDH may convert G3P back to DHAP, which subsequently has an acyl chain added to its sn-1 carbon by glyceronephosphate O-acyltransferase (GNPAT), yielding acyl-DHAP. Acyl-DHAP may have its sn-2 carbonyl reduced by PexRAP (Peroxisomal Reductase activating PPARγ; encoded by Dhrs7b) to yield lysophosphatidic acid (LPA) or it may have its sn-1 acyl chain replaced by a new sn-1 alkyl chain to yield alkyl-DHAP, a reaction catalyzed by alkylglycerone phosphate synthase (AGPS). Alkyl-DHAP is then reduced by PexRAP to form 1-O-Alkyl-G3P (AGP). LPA and AGP are shuttled to the endoplasmic reticulum for formation of diacyl phospholipids and ether-linked phospholipids, respectively. Ether lipids may be processed further to generate plasmalogens, a subclass of ether lipids with a cis-double bond.

Possible Homo sapiens genes, matched automatically to the figure's text: PXMP2, GNPAT, AGPS, DHRS7B, LPA, PC
Possible Mus musculus genes, matched automatically to the figure's text: Pxmp2, Gnpat, Agps, pc, pl
